Pathway figure: Key miRNAs in the resistance to BC treatment
Paper: Micro-RNAs as Potential Predictors of Response to Breast Cancer Systemic Therapy: Future Clinical Implications. Alma D. Campos-Parra, et al. Int J Mol Sci. 2017 Jun;18(6):1182. PMC5486005, F1
Possible Homo sapiens genes, matched automatically to the figure's text: STAT3, PTEN, MTOR

Caption: Key miRNAs in the resistance to BC treatment. Upregulation of four key miRNAs—miR-155, miR-222, miR-125b, and miR-21—is associated with the resistance to systemic therapy: Taxanes, Endocrine therapies, Targeted therapies, and Other agents. When dysregulated, these miRNAs disrupt genes or pathways (denoted by gray or yellow ovals, respectively) that lead to the molecular mechanisms associated with four of the hallmarks of cancer. Up-arrows denote up-regulated miRNA whereas T-Bar denote stop signaling pathway.
